Zeaxanthin Biosynthesis (SMP0012034, PW012895)

Organism: Arabidopsis thaliana
Category: Metabolite Pathway / Metabolic

Summary
Zeaxanthin biosynthesis is a pathway that occurs in the chloroplast by which lycopene becomes zeaxanthin, one of the most common carotenoid alcohols found in nature . The first two reactions are catalyzed by lycopene beta cyclase which uses NAD(P)H as a cofactor to convert lycopene into gamma-carotene and gamma-carotene into beta-carotene. The last two reactions are catalyzed by beta-carotene 3-hydroxylase which uses ferredoxin and Fe2+ as cofactors to convert beta-carotene into beta-cryptoxanthin and beta-cryptoxanthin into zeaxanthin.

Proteins
beta-carotene 3-hydroxylase 1 (BETA-OHASE 1, Q9SZZ8); lycopene beta cyclase (LYC, Q38933)

Metabolites
B-Carotene; Hydrogen Ion; Lycopene; NAD; NADH; Oxygen; Water; Zeaxanthin; β-Cryptoxanthin; γ-Carotene

Reactions and transport
1. Lycopene => γ-Carotene; enzyme: lycopene beta cyclase (LYC); EC 5.5.1.19; in Chloroplast
2. γ-Carotene => B-Carotene; enzyme: lycopene beta cyclase (LYC); in Chloroplast
3. Oxygen + B-Carotene + Hydrogen Ion + NADH => β-Cryptoxanthin + Water + NAD; enzyme: beta-carotene 3-hydroxylase 1 (BETA-OHASE 1); EC 1.4.13.129; in Chloroplast
4. Oxygen + Hydrogen Ion + β-Cryptoxanthin + NADH => Water + Zeaxanthin + NAD; enzyme: beta-carotene 3-hydroxylase 1 (BETA-OHASE 1); in Chloroplast

Linked pathways
lycopene biosynthesis via Lycopene

References
PMID 8837512, PMID 8798688, PMID 11130713, PMID 27862469, PMID 10617198, PMID 14593172